ANKRD20A8P (Homo sapiens): relations recorded in Comparative Toxicogenomics Database

ANKRD20A8P is affected by 4,4'-sulfonyldiphenol [PMID 31601247]; Resveratrol [PMID 23557933]; benzo[a]pyrene [PMID 27901495]; cadmium atom [PMID 24376830]; cadmium dichloride [PMID 26472689]; ivermectin [PMID 32959892]; methotrexate [PMID 24657277]; nickel atom [PMID 23195993]; propanal [PMID 26079696]; valproic acid [PMID 29154799].